Ammeline (cpd05638) in ModelSEED biochemistry

formula C3H5N5O, charge 0, mass 127.0; SMILES Nc1nc(=O)nc(N)[nH]1; InChIKey MASBWURJQFFLOO-UHFFFAOYSA-N

Synonyms: 2,4-diamino-1,3,5-triazin-6-one; 2-Hydroxy-4,6-diamino-1,3,5-triazine; 4,6-diamino-1,3,5-triazin-2-ol; ammelin

KEGG C08733; MetaCyc CPD-7399; ChEBI 28646

Formed in:
- H2O + H+ + Melamine => NH3 + Ammeline (rxn04777)
Consumed in:
- H2O + H+ + Ammeline => NH3 + Ammelide (rxn04778, EC 3.5.4.45, 3.5.99.-)